# TrpR regulon

Organism: Shewanella sp W3-18-1
Source: RegPrecise 3
Regulator type: Transcription factor
Regulation mode: repressor
Size: 3 genes in 2 operons
Method: comparative genomics reconstruction; positions are relative to the first gene's start codon

Regulated operons:
Operon aroF-tyrA
  Site: TGTAATGGTGTAGCGTTACA at -125 (score 6.5)
  aroF (Sputw3181_2992): 2-keto-3-deoxy-D-arabino-heptulosonate-7-phosphate synthase (EC 2.5.1.54)
  tyrA (Sputw3181_2991): Chorismate mutase I (EC 5.4.99.5) / Cyclohexadienyl dehydrogenase (EC 1.3.1.12)(EC 1.3.1.43)
Operon trpR
  Sites: TGTAATGAAGAAGCGTAACA at -89 (score 5); TGTAATGCTTTAACAGTAGT at -32 (score 5.9)
  trpR (Sputw3181_1275): Trp operon repressor

Biological process: Aromatic amino acid metabolism
Effector: Tryptophan
Regulator family: TrpR
Regulator locus tag: Sputw3181_1275
Regulog: TrpR - Shewanellaceae
